GMP biosynthesis in Rattus norvegicus (Rat)

Class: Purine metabolism

Sub-pathway: GMP from XMP (L-Gln route)
Step 1 of 1: GMP synthase [glutamine-hydrolyzing], gene Gmps, UniProt Q4V7C6, EC 6.3.5.2
  XMP + L-glutamine + ATP + H2O => GMP + L-glutamate + AMP + diphosphate + 2 H(+) [RHEA:11680] PMID:3436958
  Cofactors: Mg(2+)
  Location: Cytoplasm, cytosol
